A lipid-related gene of Macaca mulatta (LIPID MAPS Proteome Database).

Together, these records describe ATP8B1, ATPase, aminophospholipid transporter, class I, type 8B, member 1 (Macaca mulatta).